guadinomine B biosynthesis (MetaCyc pathway)

12 reactions in ModelSEED biochemistry, ordered through shared intermediates.

1. Glycine + L-Arginine <=> Ornithine + Glycocyamine
  L-Arginine:glycine amidinotransferase, rxn00404; EC 2.1.4.1; dG'0 -0.1 +/- 0.0 kcal/mol (openTECR)
2. 8 NADPH + L-Glutamate + 9 H+ + Glycocyamine + 2 Malonyl-acyl-carrierprotein- + Aminomalonyl-PCP <=> 6 H2O + 8 NADP + CO2 + 2-Oxoglutarate + 2 ACP + Loaded-GdnH
  unnamed reaction, rxn42542
3. H2O + Loaded-GdnH <=> H+ + ACP + (2S,3S,7R)-2-amino-3-amino-7-hydroxy-8-(2-iminoimidazolidin-4-yl)octanoate
  unnamed reaction, rxn42912
4. Carbamoylphosphate + (2S,3S,7R)-2-amino-3-amino-7-hydroxy-8-(2-iminoimidazolidin-4-yl)octanoate => Phosphate + (2S,3S,7R)-2,3-diamino-8-(1-carbamoyl-2-iminoimidazolidin-4-yl)-7-hydroxyoctanoate
  unnamed reaction, rxn40902; EC 2.1.3.-
5. Ala-Val + (2S,3S,7R)-2,3-diamino-8-(1-carbamoyl-2-iminoimidazolidin-4-yl)-7-hydroxyoctanoate <=> H2O + H+ + 6-dehydroguadinomine B
  unnamed reaction, rxn41293
6. O2 + 2-Oxoglutarate + 6-dehydroguadinomine B => CO2 + Succinate + guadinomine B
  GdnI, rxn47179; EC 1.14.11.M1
7. NH3 + carboxyphosphate => Phosphate + H+ + Carbamate
  unnamed reaction, rxn45686
8. ATP + Carbamate <=> ADP + Carbamoylphosphate
  ATP:carbamate phosphotransferase, rxn01016; EC 2.7.2.2; dG'0 2.0 +/- 0.3 kcal/mol (openTECR)
9. ADP + H+ + carboxyphosphate => ATP + H2CO3
  unnamed reaction, rxn46690
10. ATP + L-Serine + ACP <=> PPi + AMP + Seryl-Seryl-Carrier-Proteins
  unnamed reaction, rxn48285
11. NAD + Seryl-Seryl-Carrier-Proteins <=> NADH + 2 H+ + 2-aminomalonyl-semialdehyde-PCP
  unnamed reaction, rxn44096
12. H2O + FAD + 2-aminomalonyl-semialdehyde-PCP <=> FADH2 + Aminomalonyl-PCP
  unnamed reaction, rxn42195

Classes: Antibiotic Biosynthesis; Secondary Metabolite Biosynthesis